Left side:
- sphing-4-enine [sphingosine(1+)]: CHEBI:57756; formula C18H38NO2, charge 1; SMILES CCCCCCCCCCCCC/C=C/[C@@H](O)[C@@H]([NH3+])CO
- octadecanoyl-CoA [stearoyl-CoA(4−)]: CHEBI:57394; formula C39H66N7O17P3S, charge -4; SMILES CCCCCCCCCCCCCCCCCC(=O)SCCNC(=O)CCNC(=O)[C@H](O)C(C)(C)COP(=O)([O-])OP(=O)([O-])OC[C@H]1O[C@@H](n2cnc3c(N)ncnc32)[C@H](O)[C@@H]1OP(=O)([O-])[O-]
Right side:
- N-octadecanoylsphing-4-enine [N-octadecanoylsphingosine]: CHEBI:72961; formula C36H71NO3, charge 0; SMILES CCCCCCCCCCCCC/C=C/[C@@H](O)[C@H](CO)NC(=O)CCCCCCCCCCCCCCCCC
- CoA [coenzyme A(4−)]: CHEBI:57287; formula C21H32N7O16P3S, charge -4; SMILES CC(C)(COP(=O)([O-])OP(=O)([O-])OC[C@H]1O[C@@H](n2cnc3c(N)ncnc32)[C@H](O)[C@@H]1OP(=O)([O-])[O-])[C@@H](O)C(=O)NCCC(=O)NCCS
- H(+) [hydron]: CHEBI:15378; formula H, charge 1; SMILES [H+]
Reaction SMILES (left to right): CCCCCCCCCCCCC/C=C/[C@@H](O)[C@@H]([NH3+])CO.CCCCCCCCCCCCCCCCCC(=O)SCCNC(=O)CCNC(=O)[C@H](O)C(C)(C)COP(=O)([O-])OP(=O)([O-])OC[C@H]1O[C@@H](N2C=NC3=C2N=CN=C3N)[C@H](O)[C@@H]1OP(=O)([O-])[O-]>>CCCCCCCCCCCCC/C=C/[C@@H](O)[C@H](CO)NC(=O)CCCCCCCCCCCCCCCCC.CC(C)(COP(=O)([O-])OP(=O)([O-])OC[C@H]1O[C@@H](N2C=NC3=C2N=CN=C3N)[C@H](O)[C@@H]1OP(=O)([O-])[O-])[C@@H](O)C(=O)NCCC(=O)NCCS.[H+]
Status: approved, chemically balanced.

Enzymes curated in Swiss-Prot (10 proteins, 3 organisms):
- Homo sapiens (Human): CERS1, Ceramide synthase 1 (P27544; physiological direction left-to-right; experimental; PMID:31916624); TLCD3B, Ceramide synthase (Q71RH2; by similarity); CERS2, Ceramide synthase 2 (Q96G23; physiological direction left-to-right; by similarity); CERS4, Ceramide synthase 4 (Q9HA82; physiological direction left-to-right; by similarity)
- Mus musculus (Mouse): Cers1, Ceramide synthase 1 (P27545; physiological direction left-to-right; curator inference; PMID:30605666); Tlcd3b, Ceramide synthase (Q7TNV1; experimental; PMID:23275342); Cers2, Ceramide synthase 2 (Q924Z4; physiological direction left-to-right; experimental; PMID:23275342); Cers4, Ceramide synthase 4 (Q9D6J1; physiological direction left-to-right; experimental; PMID:12912983)
- Bos taurus (Bovine): CERS2, Ceramide synthase 2 (Q3ZBF8; physiological direction left-to-right; by similarity); CERS4, Ceramide synthase 4 (Q5E9R6; physiological direction left-to-right; by similarity)

Literature: PMID:12912983, PMID:23275342

These participants make up RHEA:36691: sphing-4-enine + octadecanoyl-CoA = N-octadecanoylsphing-4-enine + CoA + H(+)
Gene Ontology function: GO:0050291 sphingosine N-acyltransferase activity
Specific form of: sphing-4-enine + a fatty acyl-CoA = an N-acylsphing-4-enine + CoA + H(+) (RHEA:23768); a sphingoid base + octadecanoyl-CoA = an N-octadecanoyl-sphingoid base + CoA + H(+) (RHEA:61476)
